srfa (ZFIN:ZDB-GENE-990714-29)
GO-CAM causal activity model. Organism: Danio rerio.

Other statements:
- srfa (located in nucleus) [direct assay: PMID 18415940]